MNXR162143: Phospholipase D (14:0/14:0) (phosphatidylcholine)

Reaction: Phosphatidylcholine(14:0/14:0) (MNXM1093702) + H2O (WATER) = dimyristoyl phosphatidic acid (MNXM737414) + choline (MNXM90)
Not balanced or not checked.
Compounds:
- Phosphatidylcholine(14:0/14:0) (MNXM1093702; biggM:pc140)
- H2O (WATER; mnx:WATER), H2O, charge 0, SMILES [H]O[H]
- dimyristoyl phosphatidic acid (MNXM737414; chebi:62085), C31H61O8P, charge 0, SMILES CCCCCCCCCCCCCC(=O)OCC(COP(=O)(O)O)OC(=O)CCCCCCCCCCCCC
- choline (MNXM90; chebi:15354), C5H14NO, charge 1, SMILES C[N+](C)(C)CCO

The same reaction in each source database:
- BiGG PLDPC_MYRS_MYRS_c (Phospholipase D (14:0/14:0) (phosphatidylcholine)): Choline C5H14NO + H+ + 1,2-ditetradecanoyl-sn-glycerol 3-phosphate = H2O H2O + Phosphatidylcholine(14:0/14:0)
